The brassinosteroid (BR) signalling pathway highlighting newly discovered inputs and outputs
Deviating from the Beaten Track: New Twists in Brassinosteroid Receptor Function. Sebastian Wolf. Int J Mol Sci. 2020 Mar;21(5):1561. PMC7084826, F1

Schematic overview of the brassinosteroid (BR) signalling pathway highlighting newly discovered inputs and outputs. BRASSINOSTEROID INSENSITIVE1 (BRI1) and BRI1-ASSOCIATED KINASE1 (BAK1) form the core BR receptor complex, which forms upon ligand binding and initiates the canonical BR signalling pathway by phosphorylating BRASSINOSTEROID-SIGNALLING KINASES or CONSTITUTIVE DIFFERENTIAL GROWTH1 (BSKs/CDG1), which, in turn, activate the phosphatase BRI1 SUPPRESSOR1 (BSU1). BSU1 deactivates BRASSINOSTEROID INSENSITIVE2 (BIN2), which in the absence of BR phosphorylates BR-responsive transcription factors to prevent their nuclear translocation. Activity of the receptor complex can be influenced by sugar levels, through an unknown mechanism, and by cell wall state through RECEPTOR-LIKE PROTEIN44 (RLP44), which promotes interaction of receptor and co-receptor. The canonical BR signalling pathway can also be activated by EXCESS MICROSPOROCYTES1 (EMS1), which seems to precede BRI1 in the plant lineage, suggesting that responsiveness to BRs was acquired by evolution of BR binding in the BRI1 extracellular domain and co-option of the pre-existing signal transduction cascade. Besides the canonical BR signalling pathway, BRI1 also acts through the indicated outputs (plasma membrane (PM)-ATPase, G-proteins, TGF-β receptor interacting protein/eIF3 eukaryotic translation initiation factor subunit homolog (TRIP-1), and BR signalling-independent control of RLP44 expression), demonstrating the complexity of BRI1-mediated signalling. Scaffolding and pathway component concentration by TETRATRICOPEPTIDE-REPEAT THIOREDOXIN-LIKE proteins (TTLs) and BSK3 is indicated as well as receptor clustering and plasma membrane subcompartmentalization by remorin proteins (rounded rectangles). Potential BRI1-RLK interactors are depicted, whereas the BR and TPD1 ligands are omitted for clarity. Black arrows indicate protein–protein interaction and/or post-translational modification, red arrow indicates transcriptional regulation, brown arrows indicate control through unknown mechanism.

Candidate Homo sapiens genes, from OCR of the figure and alias matching: CTTN, TXK, IFITM5, BAK1, PMM2, EIF3I, BIN2
